# The 3 TMS cyd Operon Protein, CydX (CydX) Family (TC 8.A.79)

Transporter Classification Database family. Class 8: Accessory Factors Involved in Transport; subclass 8.A: Auxiliary transport proteins.

cydX (ybgE) is a gene within the cyd operon of E. coli. The encoded protein has 97 aas and 3 TMSs and is essential for CydAB function (VanOrsdel et al. 2013). Homologues in other organisms have the same or a similar topology. It is requried for the assembly and stability of the diheme active site (Hoeser et al. 2014). It may play a role in a functional interaction with the CydA Q-loop, an enigmatic domain of the cytochrome bd oxidase complex (Allen et al. 2014).